Regulon: NrdR regulon
Species: Anoxybacillus flavithermus WK1
Database: RegPrecise 3
Biological process: Deoxyribonucleotide biosynthesis
Effector: Deoxyribonucleotides
Regulator family: NrdR
Regulator locus tag: Aflv_0517
Regulog: NrdR - Bacillales
Regulator type: Transcription factor
Regulation mode: repressor
Size: 4 genes in 1 operons
Method: comparative genomics reconstruction; positions are relative to the first gene's start codon

Regulated operons:
Operon nrdA-Aflv_0392-Aflv_0391-nrdB
  Sites: ATACAACATATTGTGA at -356 (score 5.1); CAACTATATATTGAAA at -325 (score 4.8)
  nrdA (Aflv_0393): Ribonucleotide reductase of class Ia (aerobic), alpha subunit (EC 1.17.4.1)
  Aflv_0392: Transposase
  Aflv_0391: Flavodoxin
  nrdB (Aflv_0390): Ribonucleotide reductase of class Ia (aerobic), beta subunit (EC 1.17.4.1)
